# G protein complex (GNB1, GNGT1, NME2)
Organism: Bos taurus
Source: CORUM 5.0

Subunits:
- GNB1
- GNGT1
- NME2